Organism: Homo sapiens

Ligands in cell-cell communication lists:
- ENTPD1 (Ectonucleoside triphosphate diphosphohydrolase 1): listed by CellChatDB (via LIANA), CellChatDB v2, CellPhoneDB (via LIANA), CellPhoneDB v5, Cellinker (via LIANA), LIANA consensus, NicheNet v2, OmniPath ligrecextra; CD39 signalling; cell-cell contact; Signaling by Ectonucleoside; ligand-receptor; PMID 21677139
- GNAI2 (Guanine nucleotide-binding protein G(i) subunit alpha-2): listed by CellTalkDB, EMBRACE (via LIANA), LIANA consensus, LRdb, OmniPath ligrecextra, Ramilowski 2015, connectomeDB2020, iTALK; plasma membrane ligand; literature supported; PMID 11369591, 16713569, 34497422, 29925945
- GNAS (Protein ALEX): listed by CellTalkDB, EMBRACE (via LIANA), LIANA consensus, LRdb, NicheNet v2, OmniPath ligrecextra, Ramilowski 2015, iTALK; literature supported; PMID 10521440
- ADO (2-aminoethanethiol dioxygenase): listed by Cellinker (via LIANA), LIANA consensus
- Adenosine: listed by MEBOCOST, MetaLinksDB; metabolite receptor; metabolite activation; metabolite binding; score 999; PMID 28598776, 23956030, 31675497, 27747290, 28196272, 33067580
- Adenosine monophosphate: listed by MEBOCOST, MetaLinksDB; metabolite receptor; metabolite binding; score 676; PMID 32417395
- (-)-Morphine: listed by MetaLinksDB; metabolite binding; score 456
- 2-Arachidonyl Glycerol ether: listed by MetaLinksDB; metabolite binding; score 205
- 5'-Deoxyadenosine: listed by MetaLinksDB; metabolite binding; score 214
- AGT (Angiotensinogen): listed by NicheNet v1; predicted
- APLN (Apelin): listed by NicheNet v1; predicted
- Acetaldehyde: listed by MetaLinksDB; metabolite binding; score 322
- Acetylcholine: listed by MetaLinksDB; metabolite activation; score 931
- Adenosine (made or released through SLC29A1+NT5E): listed by CellPhoneDB v5; Signaling by Adenosine; ligand-receptor
- Adenosine (made or released through SLC29A2+NT5E): listed by CellPhoneDB v5; Signaling by Adenosine; ligand-receptor
- Adenosine (made or released through SLC29A3+NT5E): listed by CellPhoneDB v5; Signaling by Adenosine; ligand-receptor
- Adenosine (made or released through SLC29A4+NT5E): listed by CellPhoneDB v5; Signaling by Adenosine; ligand-receptor
- Alfentanil: listed by MetaLinksDB; metabolite binding; score 273
- Amitriptyline: listed by MetaLinksDB; metabolite binding; score 286
- Amoxapine: listed by MetaLinksDB; metabolite binding; score 214
- Amphetamine: listed by MetaLinksDB; metabolite binding; score 328
- Anandamide: listed by MetaLinksDB; metabolite binding; score 326
- C5 (Complement C5): listed by NicheNet v1; predicted
- CCL19 (C-C motif chemokine 19): listed by NicheNet v1; predicted
- CCL20 (C-C motif chemokine 20): listed by NicheNet v1; predicted
- CCL21 (C-C motif chemokine 21): listed by NicheNet v1; predicted
- CCL25 (C-C motif chemokine 25): listed by NicheNet v1; predicted
- CCL27 (C-C motif chemokine 27): listed by NicheNet v1; predicted
- CCL28 (C-C motif chemokine 28): listed by NicheNet v1; predicted
- CCL5 (C-C motif chemokine 5): listed by NicheNet v1; predicted
- CORT (Cortistatin): listed by NicheNet v1; predicted
- CXCL10 (C-X-C motif chemokine 10): listed by NicheNet v1; predicted
- CXCL11 (C-X-C motif chemokine 11): listed by NicheNet v1; predicted
- CXCL12 (Stromal cell-derived factor 1): listed by NicheNet v1; predicted
- CXCL13 (C-X-C motif chemokine 13): listed by NicheNet v1; predicted
- CXCL16 (C-X-C motif chemokine 16): listed by NicheNet v1; predicted
- CXCL2 (C-X-C motif chemokine 2): listed by NicheNet v1; predicted
- CXCL3 (C-X-C motif chemokine 3): listed by NicheNet v1; predicted
- CXCL5 (C-X-C motif chemokine 5): listed by NicheNet v1; predicted
- CXCL6 (C-X-C motif chemokine 6): listed by NicheNet v1; predicted
- CXCL9 (C-X-C motif chemokine 9): listed by NicheNet v1; predicted
- Carvedilol: listed by MetaLinksDB; metabolite binding; score 420
- Chlorpromazine: listed by MetaLinksDB; metabolite binding; score 267
- Ciprofloxacin: listed by MetaLinksDB; metabolite binding; score 282
- Clenbuterol: listed by MetaLinksDB; metabolite binding; score 276
- Cyclohexylamine: listed by MetaLinksDB; metabolite binding; score 590
- D-Mannose: listed by MetaLinksDB; metabolite binding; score 322
- Desipramine: listed by MetaLinksDB; metabolite binding; score 280
- Dopamine: listed by MetaLinksDB; metabolite binding; score 936
- Epinephrine: listed by MetaLinksDB; metabolite activation
- GAL (Galanin peptides): listed by NicheNet v1; predicted
- Glycine: listed by MetaLinksDB; metabolite binding; score 335
- Histamine: listed by MetaLinksDB; metabolite binding; score 941; metabolite activation
- INSL5 (Insulin-like peptide INSL5): listed by NicheNet v1; predicted
- Liothyronine: listed by MetaLinksDB; metabolite binding; score 354
- MG(0:0/20:4(5Z,8Z,11Z,14Z)/0:0): listed by MetaLinksDB; metabolite binding; score 910
- NPY (Pro-neuropeptide Y): listed by NicheNet v1; predicted
- NT5E+SLC29A1: listed by OmniPath ligrecextra; PMID 32514148
- NT5E+SLC29A2: listed by OmniPath ligrecextra; PMID 32514148
- NT5E+SLC29A3: listed by OmniPath ligrecextra; PMID 32514148
- NT5E+SLC29A4: listed by OmniPath ligrecextra; PMID 32514148
- Norepinephrine: listed by MetaLinksDB; metabolite activation; metabolite binding; score 933
- Nortriptyline: listed by MetaLinksDB; metabolite binding; score 286
- Oxymetazoline: listed by MetaLinksDB; metabolite binding; score 270
- PA(16:0/16:0): listed by MetaLinksDB; metabolite binding; score 322
- PDYN (Proenkephalin-B): listed by NicheNet v1; predicted
- PE(16:0/16:0): listed by MetaLinksDB; metabolite binding; score 322
- PENK (Proenkephalin-A): listed by NicheNet v1; predicted
- PF4 (Platelet factor 4): listed by NicheNet v1; predicted
- PMCH (Pro-MCH): listed by NicheNet v1; predicted
- PNOC (Prepronociceptin): listed by NicheNet v1; predicted
- POMC (Pro-opiomelanocortin): listed by NicheNet v1; predicted
- PPBP (Platelet basic protein): listed by NicheNet v1; predicted
- PPY (Pancreatic polypeptide prohormone): listed by NicheNet v1; predicted
- PYY (Peptide YY): listed by NicheNet v1; predicted
- Palmitic acid: listed by MetaLinksDB; metabolite binding; score 467; metabolite activation
- Polyoxyethylene 40 monostearate: listed by MetaLinksDB; metabolite binding; score 287
- Prazosin: listed by MetaLinksDB; metabolite binding; score 366
- Propane: listed by MetaLinksDB; metabolite binding; score 443; score 442
- Prostaglandin E1: listed by MetaLinksDB; metabolite binding; score 271
- Prostaglandin E2: listed by MetaLinksDB; metabolite binding; score 928
- RLN3 (Relaxin-3): listed by NicheNet v1; predicted
- Retinal: listed by MetaLinksDB; metabolite binding; score 322
- SAA1 (Serum amyloid A-1 protein): listed by NicheNet v1; predicted
- SLC29A1+NT5E: listed by CellChatDB v2; Adenosine signalling; non-protein signaling; PMID 32514148
- SLC29A2+NT5E: listed by CellChatDB v2; Adenosine signalling; non-protein signaling; PMID 32514148
- SLC29A3+NT5E: listed by CellChatDB v2; Adenosine signalling; non-protein signaling; PMID 32514148
- SLC29A4+NT5E: listed by CellChatDB v2; Adenosine signalling; non-protein signaling; PMID 32514148
- SST (Somatostatin): listed by NicheNet v1; predicted
- Serotonin: listed by MetaLinksDB; metabolite binding; score 928
- TSHR (Thyrotropin receptor): listed by Cellinker (via LIANA)
- Tamsulosin: listed by MetaLinksDB; metabolite binding; score 325
- Thioproperazine: listed by MetaLinksDB; metabolite binding; score 275
- Thymidine: listed by MetaLinksDB; metabolite binding; score 491
- Trazodone: listed by MetaLinksDB; metabolite binding; score 209
- Trehalose: listed by MetaLinksDB; metabolite binding; score 322
- Uridine 5'-diphosphate: listed by MetaLinksDB; metabolite binding; score 545
- Valsartan: listed by MetaLinksDB; metabolite binding; score 417; metabolite activation
- Xanthine: listed by MEBOCOST; metabolite receptor; PMID 31675497
- beta-Ionone: listed by MetaLinksDB; metabolite binding; score 322

Receptor: ADORA1
Protein name: Adenosine receptor A1